SynGO synapse annotation of Itga2
GO-CAM causal activity model. Organism: Rattus norvegicus.
Rationale: Fig.4: "Panels D-F show the presence of the terminal ending of a single neuron (arrow) and its axon (arrowhead) present in the dermis and labeled strongly for both integrin α2 (D) as well as for peripherin (E). Superimposed D and E images are shown in F, and indicate stronger co-localization of integrin α2 and peripherin at the receptive ending than at the axon of this neuron.". Experimental description: "Skin specimens were obtained from the medial thigh of the opposite hindlimbs of the rats used in the neurophysiological experiments."
Gene products: Itga2

Annotated activities:
1. activity of Itga2 [PMID 15501602]
   occurs in: presynapse (part of peripheral nervous system) [PMID 15501602]